Curated chemical-gene interactions, Comparative Toxicogenomics Database
Organism: Homo sapiens

The compound results in increased activity of protein:
- CASP3, CASP7, CASP8, CASP9 (PMID 21500194)

The compound results in decreased expression of protein:
- CDC25A (PMID 21500194)
- SCGB1A1 (PMID 26833564)

The compound results in decreased expression of mRNA:
- FOXJ1, SCGB1A1 (PMID 26833564)

The compound results in increased expression of protein:
- H2AX, TP53 (PMID 21500194)

The compound results in increased phosphorylation of protein:
- CHEK2 (PMID 21500194)

Interactions in context:
- the compound inhibits the reaction [EP300 protein binds to CTNNB1 protein] (PMID 26833564)

Effects on cell and tissue processes:
- the compound results in decreased club cell differentiation, in Trachea, Epithelium, Cells, Cultured (PMID 26833564)
- [the compound inhibits the reaction [EP300 protein binds to CTNNB1 protein]] which results in decreased lung epithelial cell differentiation, in Trachea, Epithelial Cells, Cells, Cultured (PMID 26833564)
- the compound results in decreased multi-ciliated epithelial cell differentiation, in Trachea, Epithelium, Cells, Cultured (PMID 26833564)

Compound: Heterocyclic Compounds, 3-Ring (MeSH D006575)
